A compound

[Properties]
- Formula: C33H60O8
- Exact mass: 584.4288
- Mol weight: 584.82

[Classification]
- Lipids > FA  Fatty acyls > FA05 Fatty alcohols

The compound described above: PM-Toxin A
KEGG compound C08553
Also called: (4R,12R,20R,28R)-4,12,20,28-Tetrahydroxy-2,10,18,26-tritriacontanetetrone

[Cross-references]
- CAS: 88212-12-8
- PubChem: 10746
- ChEBI: 7879
- LIPIDMAPS: LMFA05000693
- KNApSAcK: C00001325
- J-GLOBAL: J133.875G
